# Dimethylglycine dehydrogenase, mitochondrial (gene DMGDH, UniProt Q9UI17, HMDBP00203, locus 5q14.1); also called ME2GLYDH

Organism: Homo sapiens
EC: 1.5.8.4
Location: Mitochondrion
General function: Involved in oxidoreductase activity
Domains: DAO (PF01266), GCV_T (PF01571), GCV_T_C (PF08669)

## Reactions
Dimethylglycine + electron-transfer flavoprotein + Water = Sarcosine + Formaldehyde + reduced electron-transfer flavoprotein (experimental data)
Dimethylglycine + Electron-transferring flavoprotein + Water = Sarcosine + Formaldehyde + Reduced electron-transferring flavoprotein (experimental data; R01565)

## Associated metabolites
Dimethylglycine; Sarcosine; FAD; Formaldehyde; Water; Spermine; Spermidine; Norspermidine; N1-Acetylspermine; Putrescine

## Pathways
3-Phosphoglycerate dehydrogenase deficiency (SMP00721); betaine degradation; Dihydropyrimidine Dehydrogenase Deficiency (DHPD) (SMP00179); Dimethylglycine Dehydrogenase Deficiency (SMP00484); Dimethylglycine Dehydrogenase Deficiency (SMP00242); Glycine, serine and threonine metabolism (map00260); Glycine, serine and threonine metabolism (map00260); Hyperglycinemia, non-ketotic (SMP00485); Non Ketotic Hyperglycinemia (SMP00223); Sarcosine Oncometabolite Pathway (SMP02313); Sarcosinemia (SMP00244)

## Gene Ontology
Biological process: choline metabolic process; glycine catabolic process; amino-acid betaine catabolic process; glycine metabolic process
Cellular component: mitochondrial matrix
Component: cell part; intracellular part; cytoplasm
Function: catalytic activity; transferase activity; oxidoreductase activity; transferase activity, transferring one-carbon groups; methyltransferase activity; aminomethyltransferase activity
Molecular function: aminomethyltransferase activity; folic acid binding; dimethylglycine dehydrogenase activity; flavin adenine dinucleotide binding; electron carrier activity
Process: metabolic process; cellular metabolic process; cellular amino acid and derivative metabolic process; cellular amino acid metabolic process; serine family amino acid metabolic process; glycine metabolic process; glycine catabolic process

## References
PMID 14702039, PMID 10767172, PMID 11231903, PMID 15372022, PMID 10102904